fructan degradation

5 reactions in ModelSEED biochemistry, ordered through shared intermediates.

1. levan hydrolase (rxn22629): H2O + Levan <=> Sucrose + D-Fructose. EC 3.2.1.-
2. exo-beta-fructosidase (rxn23749): H2O + 1F-beta-D-Fructosylsucrose => Sucrose + D-Fructose. EC 3.2.1.80
3. RXN-1863.c (rxn23751): H2O + 6G,6-kestotetraose => D-Fructose + 6G-kestotriose. EC 3.2.1.-; dG'0 -4.6 +/- 0.6 kcal/mol (eQuilibrator)
4. exo-beta-fructosidase (rxn37232): H2O + 1F-beta-D-Fructosylsucrose => Sucrose + beta-D-Fructose. EC 3.2.1.80
5. RXN-1863.c.metaexp.BETA-D-FRUCTOSE (rxn37234): H2O + 6G,6-kestotetraose => 6G-kestotriose + beta-D-Fructose. EC 3.2.1.-; dG'0 -4.1 +/- 0.6 kcal/mol (eQuilibrator)

Classes: Polysaccharide Degradation; Polymeric Compound Degradation; Glycan Pathways; Carbohydrate Degradation; Degradation/Utilization/Assimilation